Pathway figure: Schematic diagram showing distinct but complementary mechanisms of activation of the MAPK cascade in response to classic mitogens and corticosteroids
Paper: Activation of Mitogen-activated Protein Kinase (Mitogen-activated Protein Kinase/Extracellular Signal-regulated Kinase) Cascade by Aldosterone. Eunan Hendron, et al. Mol Biol Cell. 2002 Sep;13(9):3042-3054. PMC124141, F8
Candidate Homo sapiens genes, from OCR of the figure and alias matching: ANGPT1, ANGPT2, ANGPT4, AREG, BDNF, CSF1, EFNA1, EFNA2, EFNA3, EFNA4, EFNA5, EGF, EREG, FGF1, FGF10, FGF16, FGF17, FGF18, FGF19, FGF2, FGF20, FGF21, FGF22, FGF23, FGF3, FGF4, FGF5, FGF6, FGF7, FGF8, FGF9, FLT3LG, HGF, IGF1, IGF2, INS, KITLG, NGF, NTF3, NTF4, PDGFA, PDGFB, PDGFC, PDGFD, PGF, TGFA, VEGFA, VEGFB, VEGFC, VEGFD, RASA1, RGS6, ARHGEF2, SLC2A4RG, SGSM3

Caption: Schematic diagram showing distinct but complementary mechanisms of activation of the MAPK cascade in response to classic mitogens and corticosteroids. Classic mitogens using a posttranslational mechanism affect the GTP-binding state of Ras compared with steroids, which through genomic actions lead to stoichiometric increases in total and active Ki-RasA levels without changes in GTP-binding kinetics. Once stimulated by either mechanism, Ki-RasA then activates effector kinases through a common pathway with the distinction being that the genomic response compared with the posttranslational mechanism has a delayed onset and prolonged signal.
